# (19E)-geissoschizine oxidase
KEGG ortholog K27780
Symbol: GO
EC: 1.14.19.80

## Reactions catalysed
  3,17-Didehydrostemmadenine <=> 17-Dehydropreakuammicine + H+ (R13329)
  17-Dehydropreakuammicine hydrate <=> Akuammicine + Formate (R13331)
  (19E)-Geissoschizine + Oxygen + [Reduced NADPH---hemoprotein reductase] + H+ <=> 3,17-Didehydrostemmadenine + [Oxidized NADPH---hemoprotein reductase] + 2 H2O (R13342)
  17-Dehydropreakuammicine + H2O <=> 17-Dehydropreakuammicine hydrate (R13382)

## Pathways
  Indole alkaloid biosynthesis (map00901)
  Metabolic pathways (map01100)
  Biosynthesis of secondary metabolites (map01110)

## Modules
  Vinblastine biosynthesis, geissoschizine => vinblastine (M00965)
  Strychnine biosynthesis, geissoschizine => strychnine (M00980)

## Functional classification
  Enzymes > 1. Oxidoreductases > 1.14  Acting on paired donors, with incorporation or reduction of molecular oxygen > 1.14.19  With oxidation of a pair of donors resulting in the reduction of O2 to two molecules of water > 1.14.19.80  (19E)-geissoschizine oxidase

## References
  Hong B et al. Biosynthesis of strychnine. Nature 607:617-622 (2022) doi:10.1038/s41586-022-04950-4
  Qu Y et al. Solution of the multistep pathway for assembly of corynanthean, strychnos, iboga, and aspidosperma monoterpenoid indole alkaloids from 19E-geissoschizine. Proc Natl Acad Sci U S A 115:3180-3185 (2018) doi:10.1073/pnas.1719979115
